Glycan: (Gal)1 (Glc)1 (S)1 (Cer)1
KEGG glycan G09919

## Properties
* Mass: 404.3 (Cer)
* Composition: (Gal)1 (Glc)1 (S)1 (Cer)1

## Cross-references
* CCSD
* GlyTouCan: G27338ID
* JCGGDB: JCGG-STR024483
